Organism: Saccharomyces cerevisiae S288C
EC: 2.3.3.14
Location: Cytoplasm
General function: Involved in transferase activity, transferring acyl groups, acyl groups converted into alkyl on transfer
Specific function: Acetyl-CoA + H(2)O + 2-oxoglutarate = (R)-2- hydroxybutane-1,2,4-tricarboxylate + CoA

Pathways:
Pyruvate metabolism (PW002447); lysine metabolism (PW002420); Lysine biosynthesis (ec00300); Pyruvate metabolism (ec00620)

Reactions:
Oxoglutaric acid + Acetyl-CoA + water => (2R)-Homocitric acid + Coenzyme A + hydron
Oxoglutaric acid + Acetyl-CoA + water => Tetradecanoyl-CoA + hydron + Coenzyme A

Metabolites:
Coenzyme A; (2R)-Homocitric acid; Oxoglutaric acid; Acetyl-CoA; hydron; water

Gene Ontology:
Function: catalytic activity; transferase activity; transferase activity, transferring acyl groups; transferase activity, transferring acyl groups, acyl groups converted into alkyl on transfer
Process: metabolic process; cellular metabolic process; organic acid metabolic process; oxoacid metabolic process; carboxylic acid metabolic process

References:
PMID 8533471, PMID 9169867, PMID 8923736, PMID 14562106, PMID 15665377, PMID 17330950, PMID 17287358, PMID 17563356, PMID 18407956

Protein: Homocitrate synthase, cytosolic isozyme (LYS20, YDL182W, UniProt P48570)